MIR4700 (Homo sapiens): relations recorded in Comparative Toxicogenomics Database

MIR4700 is affected by aflatoxin B1 [PMID 30157460]; chromium(6+) [PMID 35101437]; decabromodiphenyl ether [PMID 34166751]; sodium arsenite [PMID 28972549].